Pathway: butanoate metabolism
Organism: Bradyrhizobium diazoefficiens (strain JCM 10833 / BCRC 13528 / IAM 13628 / NBRC 14792 / USDA 110)

Class: Lipid metabolism

Member: 3-hydroxybutyryl-CoA dehydrogenase, gene hbdA (blr1379), UniProt Q45223, EC 1.1.1.157
  (3S)-3-hydroxybutanoyl-CoA + NADP(+) = acetoacetyl-CoA + NADPH + H(+) [RHEA:16197]
